Increase, Oxidative Stress leads to Cystic Fibrosis Transmembrane Regulator Function, Decreased
Key event relationship 2449, AOP-Wiki
Upstream event: Increase, Oxidative Stress
Downstream event: Cystic Fibrosis Transmembrane Regulator Function, Decreased

Taxa (evidence): Homo sapiens (high), Mus musculus (moderate), Sus scrofa (low)
Life stages: All life stages (high)
Sex: Mixed (high)

Part of:
- Oxidative stress Leading to Decreased Lung Function via CFTR dysfunction (AOP 424)

Description:
Exposure to inhaled oxidants (such as cigarette smoke) leads to decreased CFTR gene and protein expression as well as CFTR internalization, thereby reducing or abolishing open probabilities, short-circuit currents and subsequently ASL height/volume (Cantin et al., 2006a; Cantin et al., 2006b; Clunes et al., 2012; Rasmussen et al., 2014; Sloane et al., 2012). Decreased CFTR mRNA expression was previously linked to reduced mRNA stability following treatment with tert-butylhydroquinone (BHQ) (Cantin et al., 2006a) as well as increased intracellular [Ca2+], which is thought to activate protein kinases, thereby decreasing transcription rates (Bargon et al., 1992a; Bargon et al., 1992b; Rasmussen et al., 2014). Other evidence suggests that the STAT1 pathway is involved in CFTR down-regulation following ozone exposure or in the presence of interferon-γ (Kulka et al., 2005; Qu et al., 2009). In addition, transcriptional activation of an antioxidant response element in the CFTR promoter by Nrf2 was shown to regulate CFTR gene expression in airway epithelial cells under oxidative stress conditions, leading to an upregulation of transcript levels in the short-term, but a decline in the long-term (Zhang et al., 2015). On the post-transcriptional level, CFTR function was shown to be affected in multiple ways due to oxidative stress: For example, cell surface CFTR expression was drastically diminished in airway epithelial cells following cigarette smoke exposure, involving a change in protein solubility and trafficking to a perinuclear aggresome-like structure rather than to lysosomes or the proteasome (Bodas et al., 2017; Clunes et al., 2012). ATP depletion as a surrogate for lung ischemia also resulted in decreased CFTR expression at the plasma membrane. This was shown to be a consequence of irreversible actin filament depolymerization, which resulted in loss of cell polarity and relocalization of CFTR to the cytoplasm (Brézillon et al., 1997).

Weight of evidence:
Inducers of oxidative stress such as cigarette smoke reduced CFTR expression at both the RNA (Cantin et al., 2006a; Cantin et al., 2006b; Qu et al., 2009; Rennolds et al., 2010) and protein (Cantin et al., 2006b; Qu et al., 2009; Rennolds et al., 2010; Sloane et al., 2012; Hassan et al., 2014; Rasmussen et al., 2014; Xu et al., 2015) level in vitro. CFTR protein expression was lower in the airways of smokers compared to non-smokers (Dransfield et al., 2013). In some of these studies, an accompanying decrease in Cl– conductance was also observed (Qu et al., 2009; Rennolds et al., 2010; Sloane et al., 2012). There are many studies that support a direct link between oxidative stress and decreased CFTR function in vitro, ex vivo, in vivo and in human subjects. Human primary epithelial cells and cell lines of respiratory epithelial origin have consistently decreased conductance of Cl– and other ions following exposure to cigarette smoke and other oxidants (Cantin et al., 2006b; Schwarzer et al., 2008; Raju et al., 2013; Lambert et al., 2014; Schmid et al., 2015; Raju et al., 2016; Chinnapaiyan et al., 2018), which could be reversed upon antioxidant treatment (Raju et al., 2013; Lambert et al., 2014; Schmid et al., 2015). Similar observations were made under hypoxic conditions (Brézillon et al., 1997; Zhang et al., 2013; Woodworth, 2015). Antioxidants could also increase Cl– conductance and anion transport in the absence of oxidant treatment or hypoxia induction in human and murine respiratory cells in vitro and in ex vivo tissues (Azbell et al., 2010; Alexander et al., 2011; Conger et al., 2013). Healthy smokers and smokers with COPD have reduced Cl– conductance (Sloane et al., 2012; Dransfield et al., 2013) and increased sweat chloride concentrations (Raju et al., 2013; Courville et al., 2014).

Biological plausibility:
A link between CFTR and chronic bronchitis, which shares some of the features of cystic fibrosis lung disease, was proposed more than 20 years ago. Gene association studies, however, found no clear link between CFTR genotype and COPD except for hereditary disseminated bronchiectasis (Artlich et al., 1995; Joos et al., 2002), leading to the ion channel being of more interest in cystic fibrosis than chronic bronchitis research for some time. More recent evidence points toward a mechanism of acquired CFTR dysfunction in the context of cigarette smoking, which remains the leading risk factor for COPD. Multiple studies clearly demonstrated that CFTR Cl− conductance is significantly inhibited following cigarette smoke exposure in vitro and in vivo, resulting in reductions of ASL height/volume which ultimately impair MCC (Cantin. et al., 2006b; Clunes et al., 2012; Courville et al., 2014; Dransfield et al., 2013; Hassan et al., 2014; Raju et al., 2013; Rasmussen et al., 2014; Sailland et al., 2017; Schmid et al., 2015). Although there appear to be different schools of thought as to how cigarette smoke modulates CFTR (directly or indirectly), the available evidence on the inhibitory effects of cigarette smoke on CFTR anion transport is conclusive. Considering the similarities between cigarette smoke exposure-related oxidative stress in the airways and oxidative stress arising from e.g. the exposure to other inhalation toxicants and pathogens, the described mechanisms are likely to apply to other stressors eliciting an imbalance in the lung’s redox state. Moreover, studies with antioxidants such as NAC, resveratrol, genistein and hesperidin confirm the role of oxidative stress in modulating CFTR function (Alexander et al., 2011; Conger et al., 2013; Raju et al., 2013; Woodworth, 2015; Zhang et al., 2013). Taken together, the described cause-effect relationship is biologically plausible, and our confidence in biological plausibility is strong.

Empirical evidence:
CFTR transcript and protein levels were reduced in Calu-3 lung cancer cells exposed to the gas phase of cigarette smoke (Cantin et al., 2006b; Rasmussen et al., 2014), immortalized human bronchial epithelial 16HBE14o- cells treated with 10% cigarette smoke extract (Hassan et al., 2014; Xu et al., 2015), and differentiated primary human bronchial epithelial cells exposed to cigarette smoke extract (Sloane et al., 2012) and whole cigarette smoke (Hassan et al., 2014). Consequently, CFTR membrane localization was decreased as was channel function (i.e., cAMP-dependent 125I efflux or CFTR Cl− conductance).
Ozone exposure decreased CFTR mRNA and protein expression in immortalized human bronchial epithelial 16HBE14o- cells and in tracheas of Wistar rats, leading to a reduction in forskolin-stimulated CFTR Cl− conductance (Qu et al., 2009).
Cadmium (Cd) treatment decreased CFTR protein expression in Calu-3 lung cancer cells in a dose- and time-dependent manner, but only transiently affected CFTR gene expression. However, reduced CFTR expression at the plasma membrane was associated with a reduction in CFTR Cl− conductance (Rennolds et al., 2010).
Acrolein exhibited a complex dose-dependent response with respect to CFTR-mediated Cl− transport in primary murine nasal septal epithelia: At 100 µM acrolein, Cl− currents increased, whereas 300 µM acrolein reduced forskolin-induced total apical Cl− secretion and 300 µM acrolein abolished all Cl− transport. These effects were independent of cAMP, suggesting that channel activation was not PKA/cAMP phosphorylation-dependent (Alexander et al., 2012). Acute acrolein exposure also decreased cAMP-mediated CFTR ion transport in human bronchial epithelial cells grown in monolayers and in Calu-3 lung cancer cells, where the response was dose-dependent. Repeated, low-level exposure to acrolein (2.5 – 10 ng/mL for 7 days) had a similar effect on CFTR function and was shown to be unrelated to modulation of CFTR expression. However, pretreatment with the antioxidant N-acetylcysteine could prevent acrolein-induced CFTR inhibition (Raju et al., 2013).

Uncertainties and inconsistencies:
There is currently only limited knowledge about the mechanism by which oxidative stress may affect CFTR expression and function. At least one study indicates that CFTR channel gating is decreased following exposure to acrolein, possibly by protein carbonylation (Raju et al., 2013). Other studies report that cell surface CFTR expression was drastically diminished in airway epithelial cells following cigarette smoke exposure, involving a change in protein solubility and trafficking to a perinuclear aggresome-like structure rather than to lysosomes or the proteasome (Bodas et al., 2017; Clunes et al., 2012b).

Known modulating factors:
CFTR has also been implicated in transmembrane glutathione transport (Linsdell and Hanrahan, 1998; Roum et al., 1993). Multiple studies suggest that oxidative injury of the lungs, e.g. following inhalation exposures or infections, can be effectively counteracted, if not prevented, by CFTR-mediated elevations of ASL glutathione levels (Day et al., 2004; Gould et al., 2010; Jungas et al., 2002; Kariya et al., 2007; Velsor et al., 2001). The antioxidant properties of glutathione may temporarily delay the acquisition of CFTR dysfunction by neutralizing reactive oxygen species that would otherwise contribute to downregulation of CFTR gene and protein expression.

Quantitative understanding:
There is a ample quantitative evidence that provides an insight into this KER, with respect to both a response-response relationship and the temporal relationship between the two KEs across different test systems. Based on the evidence presented here, we judge our quantitative understanding to be high.

Response-response relationship:
CFTR Gene & Protein Expression
In Calu-3 cells exposed to cigarette smoke (drawn into a syringe and injected into the 5-L exposure chamber at a rate of 35 mL/min) for 10 min every 2 h for a total of four exposures CFTR mRNA expression decreased by approx. half, from 0.87 ± 0.03 to 0.47 ± 0.03 units (CFTR/GAPDH ratio; northern blot). CFTR protein expression decreased from 2.07 ± 0.24 to 1.24 ± 0.14 units (CFTR/actin ratio; western blot) (Cantin et al., 2006b).
Exposure of fully differentiated primary human bronchial epithelial cells (HEBCs) to 30 puffs of whole smoke from 2 cigarettes (generated according to ISO standard) every day for 5 days (total exposure 120 hr) resulted in a ca. 40% reduction in CFTR expression. Exposure of 16HBE14o- airway epithelial cells to cigarette smoke extract (CSE; smoke from one non-filtered Camel cigarette was bubbled using a peristaltic pump apparatus into 10 mL of complete culture media, defined as 100%) led to a dose-dependent decrease in CFTR protein expression which, with approx. –70% from baseline, was significant for concentrations ≥ 10% (Hassan et al., 2014).
Apical treatment of fully differentiated primary HBECs with 2% CSE (not further described) for 24 h resulted in approx. 30% reduction in CFTR mRNA expression, 50% reduction in total CFTR protein and 30% reduction in CFTR protein cell surface expression (Sloane et al., 2012).
Treatment of 16HBE14o- immortalized HBECs with 10% CSE (smoke from one non-filtered Camel cigarette was bubbled using a peristaltic pump apparatus into 10 mL of complete culture media, defined as 100%) resulted in more than 50% reduction of CFTR total and cell surface protein expression. Co-treatment with 10 mM NAC prevented this decrease in CFTR expression (0.5 mM NAC was not effective) (Xu et al., 2015).
Treatment of fully differentiated primary HBECs with 2% CSE (bubbling 10 puffs of smoke from one 3R4F reference into 1 mL DMSO, at 2 s/10 mL puff, 10 puffs over 3 min; defined as 100%) for 24 h decreased total CFTR expression and cell surface CFTR expression by approx. 20 and 25%, respectively (Raju et al., 2016a).
CFTR protein expression was significantly lower in endobronchial biopsies of healthy smokers (33 [12-54] pack-years; CFTR/tubulin ratio: 0.70), smokers with COPD (52.5 [35-147] pack-years; CFTR/tubulin ratio: 0.50-0.88), and former smokers (45 [39-80] pack-years; CFTR/tubulin ratio: 1.75) with COPD than in healthy non-smokers (0 pack-years; CFTR/tubulin ratio: 4.09 – 4.49) (Dransfield et al., 2013).
Exposure of Calu-3 lung cancer cells to 50 µM cadmium sulfate for 1 or 3 days significantly reduced CFTR protein expression by approx. 20 and 50%, respectively, whereas exposure to lower doses of cadmium (2 µM) for 3 days did not affect CFTR protein levels (Rennolds et al., 2010).
At 4 hours post-exposure to 1.5 ppm ozone for 30 min, CFTR mRNA and protein expression were more than 2-fold decreased (CFTR/GAPDH ratio: 1.35±0.3 (control) vs 0.46±0.07; CFTR/actin ratio: 0.81±0.02 vs 0.33±0.02) in 16HBE14o- airway epithelial cells (Qu et al., 2009).
CFTR Channel Function
Treatment of T84 cells with 100 µM tert-butylhydroquinone (BHQ) for 6 h caused oxidative stress, evidenced by a significant increase in intracellular glutathione concentrations (44.8 ± 0.6 vs. 32.3 ± 0.3 nmol/106 cells at 0 hr) and reduced peak cAMP-dependent 125I effluxes in a dose-dependent manner; however, only at BHQ concentrations ≥ 300 µM was the reduction significant (Cantin et al., 2006a).
In murine nasal septal epithelia grown at the air-liquid interface, resting Cl− secretion was maximally stimulated by 100 µM acrolein (15.9±2.2 vs. 2.4±0.8 μA/cm2 (control)), whereas forskolin-sensitive ion current was inhibited by 300 μM (13.3±1.2 vs. 19.9±1.0 μA/cm2 (control); max. and significant) and completely eliminated by 500 μM acrolein (Alexander et al., 2012).
Following exposure of primary HBECs to 3.2 μg/mL acrolein for 24 h, forskolin-stimulated ion currents were inhibited by approx. 50%. Noticeable inhibition occurred at concentrations above 2 μg/ml, and maximum inhibition was seen with ca. 5 μg/mL acrolein; higher concentrations did not further decrease ion currents. Repeated exposure to 10 ng/mL acrolein for 7 days also resulted in an approx. 50% decrease in forskolin-stimulated ion currents (Raju et al., 2013).
Exposure of fully differentiated primary HBECs to whole smoke from four 3R4F reference cigarettes (generated according to ISO standard 3308; Vitrocell VC10 exposure system) resulted in a significant decrease in Cl− currents (2.1±0.26 vs 4.8±0.71 μA/cm2 vs 4.8 ± 0.71 μA/cm2 (control)) (Schmid et al., 2015).
Resveratrol dose-dependently increased CFTR-mediated anion transport in murine sinonasal epithelial cells, with no effect seen for 50 μM, maximal increase (while not affecting total stimulation) seen for 100 μM, and slight inhibitory effects seen for concentrations ≥200 μM (Alexander et al., 2011; Woodworth, 2015). Forskolin-stimulated Cl− currents increased in murine (14.2±1.5 vs. 0.8±0.2 mA/cm2 (control)), human (17.4±.7 vs. 1.0±0.2 mA/cm2 (control)(Woodworth, 2015), 15.69±2.66 vs. 2.49±0.98 mA/cm2 (control)(Alexander et al., 2011)) and porcine (6.8±0.3 vs. 1.1±0.3 mA/cm2 (control)) sinonasal epithelial cells following treatment with 100 μM resveratrol. Resveratrol treatment (100 μM) also restored CFTR Cl− transport in hypoxic murine sinonasal epithelial cells (11.51±0.23 vs. 0.2±0.05 mA/cm2 (control)) and human sinonasal epithelial cells (10.8±0.7 vs. 0.3±0.05 mA/cm2 (control)) (Woodworth, 2015; Zhang et al., 2013).
In C57B/L6 mice perfused with 100 μM resveratrol, mean nasal potential difference polarization increased to −4.0±1.87 mV (vs. −0.93±1.69 mV, control), which was slightly higher than results with forskolin (−1.65±1.78 mV), but not significant (Alexander et al., 2011).
Genistein (50 μM) enhanced basal CFTR-mediated anion transport in human sinonasal epithelial cells (23.1±1.8 vs. 0.7±0.2 μA/cm2 (control)), but had no effect on forskolin-sensitive current (Conger et al., 2013).
Hesperidine dose-dependently increased CFTR-mediated anion transport in murine sinonasal epithelial cells, with the maximum responses seen for 2 mM (16.67±0.43 µA/cm2) which was not further investigated due to the precipitation of hesperidine. Instead, 1 mM hesperidine was used as it also significantly increased CFTR Cl− currents (mouse cells: 13.51±0.77 vs. 4.4±0.66 µA/cm2 (control); human cells: 12.28±1.08 vs. 0.69±0.32 µA/cm2 (control)). In C57B/L6 mice perfused with 1 mM hesperidine, mean nasal potential difference polarization was increased (−2.3±1.0 mV vs. −0.8±0.8 mV (control)), similar to results with forskolin (−1.9±1.4 mV) (Azbell et al., 2010).
Basal lower airway potential difference (LAPD) was lower in healthy smokers (-7.71±0.88 mV; 33 [12-54] pack-years) and COPD smokers (-7.33±1.30 mV; 52.5 [32-147] pack-years) than in former smokers with COPD (no data; 45 [39-80] pack-years) or healthy non-smokers (-12.61±1.94 mV)(Dransfield et al., 2013).
Healthy smokers, current and former smokers with COPD had lower mean sweat chloride than healthy non-smokers (51.3±4.4 [31.08±14 pack-years], 41.9±3.4 [38±19 pack-years], and 39.0±5.4 [44±19 pack-years], respectively, vs. 53.6±3.3 mmol/L). The association between sweat chloride and pack-years was significant (Courville et al., 2014).
Healthy smokers and smokers with COPD exhibited significantly lower nasal potential difference than healthy non-smokers in response to isoproterenol (-6.3±1.4 [33.2; 10-78 pack-years] and -8.0±2.0 [55.1; 35-78 pack-years], respectively, vs. -15.2±2.7 mV (control)) (Sloane et al., 2012).
Treatment of wild-type CFTR expressing HEK293 cells with 1% CSE (bubbling 10 puffs of smoke from one 3R4F reference into 1 mL DMSO, at 2 s/10 mL puff, 10 puffs over 3 min; defined as 100%) decreased CFTR channel-open probability by 59% (Raju et al., 2016a).
Single channel recordings in apical membrane patches of murine sinonasal epithelial cells demonstrated that 100 µM resveratrol significantly enhanced channel-open probability (0.329± 0.116 vs. 0.119±0.059 NPo/N (control)) (Woodworth, 2015).

Time scale:
In T84 cells exposed to 100 µM BHQ, intracellular GSH levels were significantly increased from 6 hours onwards (from 32.3±0.3 to 44.8±0.6 nmol/106 cells), up to 24 hours (from 45.5±0.9 to 94.9±2.5 nmol/106 cells), whereas CFTR mRNA expression was significantly decreased over time (from 8.2±0.8 to 1.8±0.3 CFTR/GAPDH mRNA ratio at 6 hours). As a consequence, CFTR protein expression was significantly decreased following treatment of T84 cells with 100 µM BHQ for 24 hours (from 101.3±4.6 to 84.7±4.1 CFTR/actin protein, density as % control) (Cantin et al., 2006a).
Exposure of T84 cells to cigarette smoke condensate (CSC; prepared by drawing 35 mL/min cigarette smoke for 5 min into a syringe and injecting this smoke into a tonometer containing 10 mL culture media; defined as 100%) for 10 min resulted in a significant increase in GCLC mRNA expression (from 0.69±0.08 to 2.44± 0.25 GCLC/GAPDH mRNA ratio) and decrease in CFTR mRNA expression (from 0.57±0.04 to 0.21±0.02 CFTR/GAPDH mRNA ratio) at 6 hours post-exposure and a significant increase in GSH at 24 hours post-exposure (from 41.7±1.0 to 89.8±1.5 nmol/mg protein) (Cantin et al., 2006b).
Exposure of immortalized 16HBE14o- airway epithelial cells to 10% cigarette smoke extract (CSE; cigarette smoke from one non-filtered cigarette was bubbled using a peristaltic pump apparatus into 10 mL of complete culture media; defined as 100%) led to an approx. 50% decrease in CFTR mRNA expression and approx. 70% decrease in CFTR protein expression after 24 hours, with little change at later time points (Hassan et al., 2014).
Treatment of Calu-3 lung cancer cells with 50 µM cadmium sulfate significantly reduced CFTR protein expression after 1 day, with maximum decrease observed after 3 days (54 ± 5% of control). Exposure to lower doses of cadmium (2 µM) required 5-day treatment before CFTR protein levels were affected (Rennolds et al., 2010).
Treatment of fully differentiated primary HBECs with 2% CSE (bubbling 10 puffs of smoke from one 3R4F reference into 1 mL DMSO, at 2 s/10 mL puff, 10 puffs over 3 minutes; defined as 100%) for 24 hours decreased total CFTR expression and cell surface CFTR expression by approx. 20 and 25%, respectively, but treatment for 20 minutes did not. A 50% reduction in CFTR channel activity occurred immediately after addition of CSE and lasted for at least 20 minutes (Raju et al., 2016a).
Calu-3 lung cancer cells exposed to cigarette smoke (drawn into a syringe and injected into the 5-L exposure chamber at a rate of 35 mL/min) for 10 min every 2 h for a total of four exposures were loaded with 125I for 1 hour, prior to stimulation with isobutyl methylxanthine, forskolin, and dibutyryl cAMP. cAMP-dependent anion efflux was significantly decreased compared to controls within 3 min of stimulation and remained significantly decreased for a further 3 min (Cantin et al., 2006b).
In untreated monolayers of CFTR-corrected CFBE41o- airway epithelial cells, cAMP-stimulated Cl– currents remained at stimulated levels for 2 to 3 h, whereas currents were inhibited by 86.0±5.8 and 40.0±2.7% in cells treated with 100 μM pyocyanin or 100 μM H2O2, respectively, in the same time period. The effect of pyocyanin occurred at a faster rate than that of H2O2; washout of the compounds partly restored cAMP-stimulated Cl− currents (Schwarzer et al., 2008).
Exposure of fully differentiated primary HBECs to whole smoke (3R4F reference cigarette; inExpose exposure system) resulted in a time-dependent decrease in CFTR short-circuit currents, with significant differences (approx. 15% reduction) from control after 10 min of exposure. Maximal reduction (ca. 50%) was seen after 30 min of exposure (Lambert et al., 2014).
Culture of fully differentiated primary human and murine sinonasal epithelial cells (HSNECs; MSNECs) in 1% O2 for 12 or 24 h significantly reduced CFTR-mediated (forskolin-sensitive) Cl− current: HSNECs, 19.55±0.56 mA/cm2 (12 h); 17.67±1.13 mA/cm2 (24 h) vs. 25.49±1.48 mA/cm2 (control); MSNECs, 13.55±0.46 mA/cm2 (12 h); 12.75±0.07 mA/cm2 (24 h) vs. 19.23±0.18 mA/cm2 (control). Transfer of cultures to physiologic O2 conditions (21%) restored CFTR ion currents (HSNECs, 25.12±1.24 mA/cm2) after 24 h (Woodworth, 2015).

Feedback loops:
Not known

Taxonomic applicability:
Available evidence indicates that this KER is applicable to human, mouse and pig, independent of life stage and gender.

References:
Alexander, N.S., Hatch, N., Zhang, S., Skinner, D., Fortenberry, J., Sorscher, E.J., et al. (2011). Resveratrol has Salutary Effects on Mucociliary Transport and Inflammation in Sinonasal Epithelium. Laryngoscope 121, 1313-1319.
Alexander, N.S., Blount, A., Zhang, S., Skinner, D., Hicks, S.B., Chestnut, M., et al. (2012). Cystic fibrosis transmembrane conductance regulator modulation by the tobacco smoke toxin acrolein. Laryngoscope 122, 1193-1197.
Azbell, C., Zhang, S., Skinner, D., Fortenberry, J., Sorscher, E.J., and Woodworth, B.A. (2010). Hesperidin stimulates CFTR-mediated chloride secretion and ciliary beat frequency in sinonasal epithelium. Otolaryngol. Head Neck Surg. 143, 397.
Bargon, J., Trapnell, B., Yoshimura, K., Dalemans, W., Pavirani, A., Lecocq, J., et al. (1992). Expression of the cystic fibrosis transmembrane conductance regulator gene can be regulated by protein kinase C. J. Biol. Chem. 267, 16056-16060.
Bargon, J., Trapnell, B.C., Chu, C.-S., Rosenthal, E.R., Yoshimura, K., Guggino, W.B., et al. (1992). Down-regulation of cystic fibrosis transmembrane conductance regulator gene expression by agents that modulate intracellular divalent cations. Mol. Cell. Biol. 12, 1872-1878.
Bodas, M., Silverberg, D., Walworth, K., Brucia, K., and Vij, N. (2017). Augmentation of S-Nitrosoglutathione Controls Cigarette Smoke-Induced Inflammatory–Oxidative Stress and Chronic Obstructive Pulmonary Disease-Emphysema Pathogenesis by Restoring Cystic Fibrosis Transmembrane Conductance Regulator Function. Antioxid. Redox Signal. 27, 433-451.
Brézillon, S., Zahm, J.-M., Pierrot, D., Gaillard, D., Hinnrasky, J., Millart, H., et al. (1997). ATP Depletion Induces a Loss of Respiratory Epithelium Functional Integrity and Down-regulates CFTR (Cystic Fibrosis Transmembrane Conductance Regulator) Expression. J. Biol. Chem. 272, 27830-27838.
Cantin, A.M., Bilodeau, G., Ouellet, C., Liao, J., and Hanrahan, J.W. (2006a). Oxidant stress suppresses CFTR expression. Am. J. Physiol. Cell Physiol. 290, C262-270.
Cantin, A.M., Hanrahan, J.W., Bilodeau, G., Ellis, L., Dupuis, A., Liao, J., et al. (2006b). Cystic Fibrosis Transmembrane Conductance Regulator Function Is Suppressed in Cigarette Smokers. Am. J. Respir. Crit. Care Med. 173, 1139-1144.
Clunes, L.A., Davies, C.M., Coakley, R.D., Aleksandrov, A.A., Henderson, A.G., Zeman, K.L., et al. (2012). Cigarette smoke exposure induces CFTR internalization and insolubility, leading to airway surface liquid dehydration. FASEB J. 26, 533-545.
Conger, B.T., Zhang, S., Skinner, D., Hicks, S.B., Sorscher, E.J., Rowe, S.M., et al. (2013). Comparison of cystic fibrosis transmembrane conductance regulator (CFTR) and ciliary beat frequency activation by the CFTR modulators genistein, VRT-532, and UCCF-152 in primary sinonasal epithelial cultures. JAMA Otolaryngol. Head Neck Surg. 139, 822-827.
Courville, C.A., Tidwell, S., Liu, B., Accurso, F.J., Dransfield, M.T., and Rowe, S.M. (2014). Acquired defects in CFTR-dependent β-adrenergic sweat secretion in chronic obstructive pulmonary disease. Respir. Res. 15, 25.
Day, B.J., van Heeckeren, A.M., Min, E., and Velsor, L.W. (2004). Role for Cystic Fibrosis Transmembrane Conductance Regulator Protein in a Glutathione Response to Bronchopulmonary Pseudomonas Infection. Infection Immunity 72, 2045-2051.
Dransfield, M.T., Wilhelm, A.M., Flanagan, B., Courville, C., Tidwell, S.L., Raju, S.V., et al. (2013). Acquired Cystic Fibrosis Transmembrane Conductance Regulator Dysfunction in the Lower Airways in COPD. Chest 144, 498-506.
Gould, N.S., Gauthier, S., Kariya, C.T., Min, E., Huang, J., and Brian, D.J. (2010). Hypertonic saline increases lung epithelial lining fluid glutathione and thiocyanate: two protective CFTR-dependent thiols against oxidative injury. Respir. Res. 11, 119-119.
Hassan, F., Xu, X., Nuovo, G., Killilea, D.W., Tyrrell, J., Da Tan, C., et al. (2014). Accumulation of metals in GOLD4 COPD lungs is associated with decreased CFTR levels. Respir. Res. 15, 69.
Joos, L., Pare, P.D., and Sandford, A.J. (2002). Genetic risk factors of chronic obstructive pulmonary disease. Swiss Med. Weekly 132, 27-37.
Jungas, T., Motta, I., Duffieux, F., Fanen, P., Stoven, V., and Ojcius, D.M. (2002). Glutathione levels and BAX activation during apoptosis due to oxidative stress in cells expressing wild-type and mutant cystic fibrosis transmembrane conductance regulator. J. Biol. Chem. 277, 27912-27918.
Kariya, C., Leitner, H., Min, E., van Heeckeren, C., van Heeckeren, A., and Day, B.J. (2007). A role for CFTR in the elevation of glutathione levels in the lung by oral glutathione administration. Am. J. Physiol. Lung Cell. Mol. Physiol. 292, L1590-L1597.
Kulka, M., Dery, R., Nahirney, D., Duszyk, M., and Befus, A.D. (2005). Differential regulation of cystic fibrosis transmembrane conductance regulator by interferon γ in mast cells and epithelial cells. J. Pharmacol. Exp. Ther. 315, 563-570.
Linsdell, P., and Hanrahan, J.W. (1998). Glutathione permeability of CFTR. Am. J. Physiol. 275, C323-326.
Qu, F., Qin, X.-Q., Cui, Y.-R., Xiang, Y., Tan, Y.-R., Liu, H.-J., et al. (2009). Ozone stress down-regulates the expression of cystic fibrosis transmembrane conductance regulator in human bronchial epithelial cells. Chem.-Biol. Interact. 179, 219-226.
Raju, S.V., Jackson, P.L., Courville, C.A., McNicholas, C.M., Sloane, P.A., Sabbatini, G., et al. (2013). Cigarette smoke induces systemic defects in cystic fibrosis transmembrane conductance regulator function. Am. J. Respir. Crit. Care Med. 188, 1321-1330.
Rasmussen, J.E., Sheridan, J.T., Polk, W., Davies, C.M., and Tarran, R. (2014). Cigarette smoke-induced Ca2+ release leads to cystic fibrosis transmembrane conductance regulator (CFTR) dysfunction. J. Biol. Chem. 289, 7671-7681.
Rennolds, J., Butler, S., Maloney, K., Boyaka, P.N., Davis, I.C., Knoell, D.L., et al. (2010). Cadmium Regulates the Expression of the CFTR Chloride Channel in Human Airway Epithelial Cells. Toxicol. Sci. 116, 349-358.
Sailland, J., Grosche, A., Baumlin, N., Dennis, J.S., Schmid, A., Krick, S., et al. (2017). Role of Smad3 and p38 Signalling in Cigarette Smoke-induced CFTR and BK dysfunction in Primary Human Bronchial Airway Epithelial Cells. Sci. Rep. 7, 10506.
Schmid, A., Baumlin, N., Ivonnet, P., Dennis, J.S., Campos, M., Krick, S., et al. (2015). Roflumilast partially reverses smoke-induced mucociliary dysfunction. Respir. Res. 16, 135.
Schwarzer, C., Fischer, H., Kim, E.-J., Barber, K.J., Mills, A.D., Kurth, M.J., et al. (2008). Oxidative stress caused by pyocyanin impairs CFTR Cl− transport in human bronchial epithelial cells. Free Rad. Biol. Med. 45, 1653-1662.
Sloane, P.A., Shastry, S., Wilhelm, A., Courville, C., Tang, L.P., Backer, K., et al. (2012). A pharmacologic approach to acquired cystic fibrosis transmembrane conductance regulator dysfunction in smoking related lung disease. PloS one 7, e39809.
Velsor, L.W., van Heeckeren, A., and Day, B.J. (2001). Antioxidant imbalance in the lungs of cystic fibrosis transmembrane conductance regulator protein mutant mice. Am. J. Physiol. Lung Cell. Mol. Physiol. 281, L31-L38.
Woodworth, B.A. (2015). Resveratrol ameliorates abnormalities of fluid and electrolyte secretion in a hypoxia‐Induced model of acquired CFTR deficiency. Laryngoscope 125(S7), S1-S13.
Xu, X., Balsiger, R., Tyrrell, J., Boyaka, P.N., Tarran, R., and Cormet-Boyaka, E. (2015). Cigarette smoke exposure reveals a novel role for the MEK/ERK1/2 MAPK pathway in regulation of CFTR. Biochim. Biophys. Acta 1850(6), 1224-1232. doi: 10.1016/j.bbagen.2015.02.004.
Zhang, Z., Leir, S.-H., and Harris, A. (2015). Oxidative Stress Regulates CFTR Gene Expression in Human Airway Epithelial Cells through a Distal Antioxidant Response Element. Am. J. Respir. Cell Mol. Biol. 52(3), 387-396. doi: 10.1165/rcmb.2014-0263OC.